MNXR185878: reaction in the MetaNetX namespace

Reaction: ethionamide + 3 H(+) + 3 O2 + 3 NADPH = sulfur dioxide + 3 NADP(+) + 2-ethyl-4-amidopyridine + 3 H2O
Mass and charge balanced.
EC numbers: 1.14.13

The same reaction in each source database:
- MetaCyc RXN-18720: ethionamide + 3 NADPH + 3 dioxygen + 3 H+ => 2-ethyl-4-amidopyridine + 3 NADP+ + 3 H2O + sulfur dioxide
- ModelSEED rxn44691: 3 NADPH + 3 O2 + 3 H+ + Ethionamide = 3 H2O + 3 NADP + Sulfur dioxide + 2-ethyl-4-amidopyridine
